DNA strand elongation

Organism: Homo sapiens
Source: Reactome R-HSA-69190; GO: DNA strand elongation involved in DNA replication (GO:0006271)

Parent pathway: Synthesis of DNA
Sub-pathways:
- Unwinding of DNA (followed by: Lagging Strand Synthesis; Leading Strand Synthesis)
- Lagging Strand Synthesis
- Leading Strand Synthesis

Accurate and efficient genome duplication requires coordinated processes to replicate two template strands at eucaryotic replication forks. Knowledge of the fundamental reactions involved in replication fork progression is derived largely from biochemical studies of the replication of simian virus and from yeast genetic studies. Since duplex DNA forms an anti-parallel structure, and DNA polymerases are unidirectional, one of the new strands is synthesized continuously in the direction of fork movement. This strand is designated as the leading strand. The other strand grows in the direction away from fork movement, and is called the lagging strand. Several specific interactions among the various proteins involved in DNA replication underlie the mechanism of DNA synthesis, on both the leading and lagging strands, at a DNA replication fork. These interactions allow the replication enzymes to cooperate in the replication process (Hurwitz et al 1990; Brush et al 1996; Ayyagari et al 1995; Budd & Campbell 1997; Bambara et al 1997).
PMID: 7623835, 9081985, 8594377, 1976634, 1536007

Participating genes (sub-pathways included) (32): CDC45, DNA2, FEN1, GINS1, GINS2, GINS3, GINS4, LIG1, MCM2, MCM3, MCM4, MCM5, MCM6, MCM7, MCM8, PCNA, POLA1, POLA2, POLD1, POLD2, POLD3, POLD4, PRIM1, PRIM2, RFC1, RFC2, RFC3, RFC4, RFC5, RPA1, RPA2, RPA3